MNXR99998: Uridine diphosphoacetylgalactosamine-chondroitin acetylgalactosaminyltransferase II, Golgi

Reaction: Chondroitin sulfate C (GalNAc6S-GlcA), precursor 2 (MNXM10945) + UDP-N-acetyl-alpha-D-glucosamine (MNXM1104529) = Chondroitin sulfate C (GalNAc6S-GlcA), precursor 3 (MNXM10946) + UDP (MNXM1102128)
Not balanced or not checked.
Compounds:
- Chondroitin sulfate C (GalNAc6S-GlcA), precursor 2 (MNXM10945; biggM:cs_c_pre2)
- UDP-N-acetyl-alpha-D-glucosamine (MNXM1104529; chebi:57705), C17H25N3O17P2, charge -2, SMILES CC(=O)N[C@H]1[C@@H](OP(=O)([O-])OP(=O)([O-])OC[C@H]2O[C@@H](N3C=CC(=O)NC3=O)[C@H](O)[C@@H]2O)O[C@H](CO)[C@@H](O)[C@@H]1O
- Chondroitin sulfate C (GalNAc6S-GlcA), precursor 3 (MNXM10946; biggM:cs_c_pre3)
- UDP (MNXM1102128; chebi:58223), C9H11N2O12P2, charge -3, SMILES O=C1C=CN([C@@H]2O[C@H](COP(=O)([O-])OP(=O)([O-])[O-])[C@@H](O)[C@H]2O)C(=O)N1

The same reaction in each source database:
- BiGG GALNACT3g (Uridine diphosphoacetylgalactosamine-chondroitin acetylgalactosaminyltransferase II, Golgi): H+ + Chondroitin sulfate C (GalNAc6S-GlcA), precursor 3 + UDP C9H11N2O12P2 = Chondroitin sulfate C (GalNAc6S-GlcA), precursor 2 + UDP-N-acetyl-D-glucosamine
